MNXR205795: reaction in the MetaNetX namespace

Reaction: Hesperetin 3'-O-glucuronide [side 1] = Hesperetin 3'-O-glucuronide [side 2]
Mass and charge balanced. Transport between compartments.
Compounds:
- Hesperetin 3'-O-glucuronide (MNXM126436; chebi:177255), C22H22O12, charge 0, SMILES COC1=CC=C(C2CC(=O)C3=C(C=C(O)C=C3O)O2)C=C1O[C@@H]1O[C@H](C(=O)O)[C@@H](O)[C@H](O)[C@H]1O

The same reaction in each source database:
- VMH HST_3_GLCt: Hesperetin 3-O-Glucuronide (Aglycone Of Hesperidin) [extracellular] => Hesperetin 3-O-Glucuronide (Aglycone Of Hesperidin) [cytosol]
- VMH HST_3_GLCte: Hesperetin 3-O-Glucuronide (Aglycone Of Hesperidin) [cytosol] => Hesperetin 3-O-Glucuronide (Aglycone Of Hesperidin) [extracellular]
- VMH HST_3_GLCtepp: Hesperetin 3-O-Glucuronide (Aglycone Of Hesperidin) [cytosol] => Hesperetin 3-O-Glucuronide (Aglycone Of Hesperidin) [periplasm]
- VMH HST_3_GLCtex: Hesperetin 3-O-Glucuronide (Aglycone Of Hesperidin) [extracellular] => Hesperetin 3-O-Glucuronide (Aglycone Of Hesperidin) [periplasm]
